Curated chemical-gene interactions, Comparative Toxicogenomics Database
Organism: Homo sapiens

The compound results in increased expression of mRNA:
- ADRB2 (PMID 24705868)
- ESRRA (PMID 20351196)
- IL23A (PMID 19273625)

The compound results in increased expression of protein:
- ATF3 (PMID 30409902)
- ESRRA (PMID 20351196)

The compound results in increased activity of protein:
- HSD11B1 (PMID 17761898)

The compound results in decreased expression of protein:
- SIRT1 (PMID 30409902)

Interactions in context:
- [nickel sulfate co-treated with the compound] results in increased secretion of CXCL8 protein (PMID 23526216)
- 6-isopropoxy-9-oxoxanthene-2-carboxylic acid inhibits the reaction [the compound results in increased activity of HSD11B1 protein] (PMID 17761898)
- Dibenz(b,f)(1,4)oxazepine-10(11H)-carboxylic acid, 8-chloro-, 2-acetylhydrazide promotes the reaction [the compound results in increased activity of HSD11B1 protein] (PMID 17761898)
- the compound promotes the reaction [Lipopolysaccharides results in increased expression of PTGS2 mRNA] (PMID 11095985)
- the compound inhibits the reaction [Lipopolysaccharides results in increased expression of TNF] (PMID 9298541)

Effects on cell and tissue processes:
- the compound results in increased cAMP biosynthetic process, in Lung, Cell Line (PMID 24705868)
- the compound results in decreased cell chemotaxis, in Neutrophils (PMID 8680723)
- the compound inhibits the reaction [Dinoprostone results in decreased histamine secretion mediated by immunoglobulin], in Lung, Mast Cells (PMID 16432506)
- the compound results in decreased histamine secretion mediated by immunoglobulin, in Lung, Mast Cells (PMID 16432506)

Compound: butaprost (MeSH C048491)
